A drug

[Properties]
- Formula: C20H29NO3. HCl
- Exact mass: 367.1914
- Mol weight: 367.91

[Efficacy]
- Muscarinic acetylcholine receptor antagonist

[Pathways of the targets]
- Neuroactive ligand-receptor interaction (hsa04080)
- Cholinergic synapse (hsa04725)

The drug described above: Propenzolate hydrochloride (USAN)
KEGG drug D05628

[Classification]
- Target-based classification of drugs > G Protein-coupled receptors > Rhodopsin family > Acetylcholine (muscarinic) > CHRM

[Cross-references]
- CAS: 1420-03-7
- PubChem: 47207290
- LigandBox: D05628
